Organism: Corynebacterium glutamicum ATCC 13032
Source: RegPrecise 3
Regulator type: Transcription factor
Regulation mode: repressor
Size: 35 genes in 14 operons
Method: comparative genomics reconstruction; positions are relative to the first gene's start codon

Regulated operons:
Operon amtA-ocd-soxA
  Sites: GAAATCTATAGAACGATAGGTAAA at -100 (score 5.2); TTTATCTATAGCGGAATAGAAAAT at -64 (score 5.3)
  amtA (cg1785): Ammonium transporter
  ocd (cg1784): Ornithine cyclodeaminase (EC 4.3.1.12)
  soxA (cg1783): Sarcosine oxidase
Operon hkm
  Sites: TGTTTCTATCAATCGTTCGATAAT at -179 (score 5.4); ACTTTCGATCAACCTATAGGAAAA at -110 (score 5.5)
  hkm (cg0228): Predicted sensor histidine kinase of two-component system
Operon glnA
  Site: AGTTTTGATAGATCGACAGGTAAT at -149 (score 5.2)
  glnA (cg2429): Glutamine synthetase type I (EC 6.3.1.2)
Operon codA
  Site: AATACCTGTCAAGCAATAGAATAG at -60 (score 4.9)
  codA (cg0104): Cytosine deaminase (EC 3.5.4.1)
Operon crnT
  Sites: CATTTCTATCAATCTATAGAAAGT at -79 (score 5.7); AGTTTCTATAGATTGATAGAAAAG at -33 (score 6)
  crnT (cg0103): Creatinine transporter
Operon ureA-ureB-ureC-ureE-ureF-ureG-ureD
  Site: AATTTCTGTTACCTGACAGAAAGG at -31 (score 4.8)
  ureA (cg0113): Urease, gamma subunit (EC 3.5.1.5)
  ureB (cg0114): Urease beta subunit (EC 3.5.1.5)
  ureC (cg0115): Urease alpha subunit (EC 3.5.1.5)
  ureE (cg0116): Urease accessory protein UreE
  ureF (cg0117): Urease accessory protein UreF
  ureG (cg0118): Urease accessory protein UreG
  ureD (cg0119): Urease accessory protein UreD
Operon cg2181-cg2182-cg2183-cg2184
  Site: AATTTCTATCAAACTATAGAAAGA at -218 (score 5.7)
  cg2181: Predicted ABC transporter, substrate-binding protein
  cg2182: Predicted ABC transporter, permease protein 1
  cg2183: Predicted ABC transporter, permease protein 2
  cg2184: Predicted ABC transporter, ATP-binding protein
Operon gluA-gluB-gluC-gluD
  Site: AATATCTATCATGTGATAGGTAAA at -193 (score 5.2)
  gluA (cg2136): Glutamate ABC transporter, ATP-binding protein
  gluB (cg2137): Glutamate ABC transporter, substrate-binding protein
  gluC (cg2138): Glutamate ABC transporter, permease protein 1
  gluD (cg2139): Glutamate ABC transporter, permease protein 2
Operon amtB-glnK-glnD
  Sites: ATTACCTGTTAAACTATAGAAAAT at -183 (score 5.4); CTATTCTATAGATCTATTGAAATT at -140 (score 5)
  amtB (cg2261): Ammonium transporter
  glnK (cg2260): Nitrogen regulatory protein PII
  glnD (cg2258): [Protein-PII] Uridylyltransferase
Operon gltB-gltD
  Sites: TTTTCCTATAGGTTGATCGAAAGT at -115 (score 5.3); ATTATCGAACGATTGATAGAAACA at -46 (score 5.5)
  gltB (cg0229): Glutamate synthase [NADPH] large chain (EC 1.4.1.13)
  gltD (cg0230): Glutamate synthase [NADPH] small chain (EC 1.4.1.13)
Operon gdh
  Sites: AAAATTGATAAACCTAAAGAAATT at -367 (score 4.9); TAAAACTATTAACCGTTAGTATGA at -209 (score 4)
  gdh (cg2280): NADP-specific glutamate dehydrogenase (EC 1.4.1.4)
Operon cg1296
  Site: ATTTTCTATCAATCTATAGATACT at -41 (score 6)
  cg1296: Predicted non-ribosomal peptide synthetase
Operon cg1295
  Site: AGTATCTATAGATTGATAGAAAAT at -40 (score 6.2)
  cg1295: Predicted hydrolase/acyltransferase
Operon urtA-urtB-urtC-urtD-urtE
  Sites: ACTACCTATAGGCTGACAGAAACT at -68 (score 5.1); AAAAACTATAGAGCTATAGAAACT at -42 (score 5.5)
  urtA (cg1061): Urea ABC transporter, substrate-binding protein
  urtB (cg1062): Urea ABC transporter, permease protein 1
  urtC (cg1064): Urea ABC transporter, permease protein 2
  urtD (cg1065): Urea ABC transporter, ATP-binding protein 1
  urtE (cg1066): Urea ABC transporter, ATP-binding protein 2

Regulon: AmtR regulon
Biological process: Nitrogen metabolism
Effector: GlnK-AMP, signal transduction protein
Regulator family: TetR
Regulator locus tag: cg0986
Regulog: AmtR - Corynebacteriaceae
